RHEA:28398: L-alanyl-gamma-D-glutamyl-meso-2,6-diaminopimelate + H2O = L-alanyl-D-glutamate + meso-2,6-diaminopimelate

Left side:
- L-alanyl-gamma-D-glutamyl-meso-2,6-diaminopimelate [L-alanyl-γ-D-glutamyl-meso-diaminopimelate(1−)]: CHEBI:61401; formula C15H25N4O8, charge -1; SMILES C[C@H]([NH3+])C(=O)N[C@H](CCC(=O)N[C@H](CCC[C@H]([NH3+])C(=O)[O-])C(=O)[O-])C(=O)[O-]
- H2O [water]: CHEBI:15377; formula H2O, charge 0; SMILES O
Right side:
- L-alanyl-D-glutamate [L-alanyl-D-glutamate(1−)]: CHEBI:61395; formula C8H13N2O5, charge -1; SMILES C[C@H]([NH3+])C(=O)N[C@H](CCC(=O)[O-])C(=O)[O-]
- meso-2,6-diaminopimelate [meso-2,6-diaminopimelic acid dizwitterion]: CHEBI:57791; formula C7H14N2O4, charge 0; SMILES [NH3+][C@H](CCC[C@H]([NH3+])C(=O)[O-])C(=O)[O-]
Reaction SMILES (left to right): C[C@H]([NH3+])C(=O)N[C@H](CCC(=O)N[C@H](CCC[C@H]([NH3+])C(=O)[O-])C(=O)[O-])C(=O)[O-].[H]O[H]>>C[C@H]([NH3+])C(=O)N[C@H](CCC(=O)[O-])C(=O)[O-].[NH3+][C@H](CCC[C@H]([NH3+])C(=O)[O-])C(=O)[O-]
Status: approved, chemically balanced.
Gene Ontology function: GO:0061473 murein tripeptide carboxypeptidase activity
Cross-references: EcoCyc RXN0-961; MetaCyc RXN0-961

Enzymes curated in Swiss-Prot (3 proteins, 3 organisms):
- Escherichia coli (strain K12): mpaA, Murein peptide amidase A (P0ACV6; experimental; PMID:12511517, PMID:22970852)
- Vibrio campbellii (strain ATCC BAA-1116): mpaA, Murein peptide amidase A (A7N805; experimental; PMID:22970852)
- Escherichia coli O157:H7: mpaA, Murein peptide amidase A (P0ACV7; by sequence model)

Literature: PMID:22970852, PMID:12511517
